L-lysine biosynthesis via DAP pathway in Agrobacterium fabrum (strain C58 / ATCC 33970) (Agrobacterium tumefaciens (strain C58))

Class: Amino-acid biosynthesis

Sub-pathway: (S)-tetrahydrodipicolinate from L-aspartate
Step 3 of 4: 4-hydroxy-tetrahydrodipicolinate synthase, gene dapA (Atu1024), UniProt Q8UGL3, EC 4.3.3.7
  L-aspartate 4-semialdehyde + pyruvate = (2S,4S)-4-hydroxy-2,3,4,5-tetrahydrodipicolinate + H2O + H(+) [RHEA:34171]
  Regulation: Is allosterically regulated by the feedback inhibitor (S)-lysine.
  Location: Cytoplasm
  Function: Catalyzes the condensation of (S)-aspartate-beta-semialdehyde [(S)-ASA] and pyruvate to 4-hydroxy-tetrahydrodipicolinate (HTPA).
  Evidence for the pathway: by sequence model
Step 4 of 4: 4-hydroxy-tetrahydrodipicolinate reductase, gene dapB (Atu0183), UniProt Q8UIV8, EC 1.17.1.8
  (S)-2,3,4,5-tetrahydrodipicolinate + NAD(+) + H2O = (2S,4S)-4-hydroxy-2,3,4,5-tetrahydrodipicolinate + NADH + H(+) [RHEA:35323]
  (S)-2,3,4,5-tetrahydrodipicolinate + NADP(+) + H2O = (2S,4S)-4-hydroxy-2,3,4,5-tetrahydrodipicolinate + NADPH + H(+) [RHEA:35331]
  Location: Cytoplasm
  Evidence for the pathway: by sequence model

Sub-pathway: LL-2,6-diaminopimelate from (S)-tetrahydrodipicolinate (succinylase route)
Step 1 of 3: 2,3,4,5-tetrahydropyridine-2,6-dicarboxylate N-succinyltransferase, gene dapD (Atu0371), UniProt Q8UIC6, EC 2.3.1.117
  (S)-2,3,4,5-tetrahydrodipicolinate + succinyl-CoA + H2O = (S)-2-succinylamino-6-oxoheptanedioate + CoA [RHEA:17325]
  Location: Cytoplasm
  Evidence for the pathway: by sequence model
Step 3 of 3: Succinyl-diaminopimelate desuccinylase, gene dapE (Atu0370), UniProt A9CKC4, EC 3.5.1.18
  N-succinyl-(2S,6S)-2,6-diaminopimelate + H2O = (2S,6S)-2,6-diaminopimelate + succinate [RHEA:22608]
  Cofactors: Zn(2+), Co(2+)
  Evidence for the pathway: by sequence model

Sub-pathway: DL-2,6-diaminopimelate from LL-2,6-diaminopimelate
Step 1 of 1: Diaminopimelate epimerase, gene dapF (Atu2695), UniProt Q8UC03, EC 5.1.1.7
  (2S,6S)-2,6-diaminopimelate = meso-2,6-diaminopimelate [RHEA:15393]
  Location: Cytoplasm
  Evidence for the pathway: by sequence model
